# The Isothiourea Derivative, KB-R7943 (KB-R7943) Family (TC 8.B.45)

Transporter Classification Database family. Class 8: Accessory Factors Involved in Transport; subclass 8.B: Ribosomally synthesized protein/peptide toxins/agonists that target channels and carriers.

The Isothiourea Derivative, KB-R7943 (KB-R7943) Family KB-R7943, an isothiourea derivative, is widely used as a pharmacological inhibitor of the reverse sodium-calcium exchanger (NCX). It has neuroprotective and analgesic effects in animal models. Sun et al. 2023 investigated whether KB-R7943 modulates acid-sensing ion channels (ASICs), a group of proton-gated cation channels implicated in the pathophysiology of various neurological disorders. KB-R7943 irreversibly inhibits homomeric ASIC1a channels and also reversibly inhibits homomeric ASIC2a and ASIC3 channels. Both the transient and sustained current components of ASIC3 are inhibited. KB-R7943 inhibits ASICs in primary cultured peripheral and central neurons, inhibits the ASIC-like currents in mouse dorsal root ganglion (DRG) neurons and the ASIC1a-like currents in mouse cortical neurons. The inhibition of the ASIC1a-like current is use-dependent and unrelated to its effect on NCX since neither of the other two well-characterized NCX inhibitors, including SEA0400 and SN-6, showed an effect on ASIC. The isothiourea group, which is lacking in other structurally related analogs that do not affect ASIC1a-like current, may serve as a critical functional group. Thus, KB-R7943 is a new ASIC inhibitor. It provides a novel pharmacological tool for the investigation of the functions of ASICs and could serve as a lead compound for developing small-molecule drugs for treating ASIC-related disorders (Sun et al. 2023). KB-R7943 (2-[2-[4-(4-nitrobenzyloxy)phenyl]ethyl]isothiourea methanesulfonate) is a potent Na+/Ca2+ exchange (NCX) inhibitor that is 3-fold more inhibitory to NCX3 than to NCX1 (Iwamoto et al. 2001). It may also inhibit Ca2+ channels and the mitochondrial Ca2+ uniporter (Namekata et al. 2020).